Galactose metabolism in Mycobacterium tuberculosis
Subsystem of Rienksma2014 - Genome-scale constraint-based metabolic model of M.tuberculosis (BioModels MODEL1411110000), a genome-scale metabolic model of Mycobacterium tuberculosis. It holds 5 reactions and 7 genes.

- GDP-4-dehydro-6-deoxy-D-mannose → GDP-4-keto-6-L-deoxygalactose in the cytoplasm. R07059 (EC 1.1.1.271), encoded by Rv1512.
- H+ + NADPH + GDP-4-keto-6-L-deoxygalactose → NADP+ + GDP-L-fucose in the cytoplasm. R07060 (EC 1.1.1.271), encoded by Rv1512.
- ATP + alpha-D-Galactose → ADP + alpha-D-Galactose 1-phosphate in the cytoplasm. R01092 (EC 2.7.1.6), encoded by Rv0620.
- UTP + alpha-D-Galactose 1-phosphate → Diphosphate + UDP-D-galactose in the cytoplasm. R00502 (EC 2.7.7.10), encoded by Rv0619 or Rv0618.
- UDP-glucose ⇌ UDP-D-galactose in the cytoplasm. R00291 (EC 5.1.3.2), encoded by Rv3634c or Rv0501 or Rv0536.

Genes: Rv0619, Rv0618, Rv1512, Rv0620, Rv3634c, Rv0501, Rv0536